Data on one enzyme class from the literature (BRENDA)
Reaction: implicated in the coupling of mother cell to forespore gene expression. Required for spore formation. Processes the pro-sigma K factor

Natural substrates and products:
- pro-sigmaK + H2O -> sigmaK + peptide (involved in the sporulation process); Bacillus subtilis, Bacillus subtilis PV79, Bacillus subtilis PY79 [Jiang 2005, Zhou 2005]
- pro-sigmaK + H2O -> sigmaK + sigmaK propeptide; Bacillus subtilis [Kroos 2013, Zhou 2013]
- pro-sigmaK + H2O -> sigmaK + sigmaK propeptide (SpoIVFB protein and SpoIVFB protein with an extra transmembrane segment cleave membrane-tethered pro-sigmaK, releasing sigmaK to direct transcription of genes necessary for spore formation. The CBS domain of SpoIVFB interacts with pro-sugmaK, and ATP changes the interaction, suggesting that ATP regulates substrate access to the active site and renders cleavage sensitive to the cellular energy level); Bacillus subtilis [Zhou 2009]
- pro-sigmaK + H2O -> sigmaK + sigmaK propeptide (cleavage site between S20 and Y21); Bacillus subtilis [Zhang 2013]

Substrates and products:
- pro-sigmaK + H2O -> sigmaK + sigmaK propeptide; Bacillus subtilis [Zhou 2009]
- pro-sigmaK S20G + H2O -> sigmaK S20G + sigmaK propeptide (the substrate mutant is cleaved by the SpoIVFB protein with an extra transmembrane segment, but not by its mutant E44Q); Bacillus subtilis [Zhou 2009]

Cofactors:
- ATP (required); Bacillus subtilis [Zhou 2013]

Metals and ions:
- metalloprotease; Bacillus subtilis [Zhou 2005]
- zinc metalloprotease; Bacillus subtilis [Jiang 2005]
- Zn2+ (required, the enzyme is a metalloprotease); Bacillus subtilis [Zhou 2009]

Activators (+):
- incorporation of SpoIVFB into preformed liposomes stimulates its ability to cleave pro-sigmaK; Bacillus subtilis [Zhou 2009]
- ATP (SpoIVFB activity requires ATP, which binds to the C-terminal cystathionine-beta-synthase domain of SpoIVFB. ATP probably regulates substrate access to the active site and renders cleavage sensitive to the cellular energy level); Bacillus subtilis [Zhou 2009]

Inhibitors (-):
- inactive when bound to SpoIVFA and BofA, both proteins required for complete inhibition; Bacillus subtilis [Zhou 2005]
- no inhibition by ethanol; Bacillus subtilis [Zhou 2009]
- 1,10-phenanthroline; Bacillus subtilis [Zhou 2009]
- BofA; Bacillus subtilis [Kroos 2013]
- BofA (inhibition possibly by blocking the active site and providing a metal ligand); Bacillus subtilis [Zhou 2005]
- SpoIVFA; Bacillus subtilis [Kroos 2013]

Function:
- physiological function (SpoIVFB protein cleaves membrane-tethered Pro-sigmaK, releasing sigmaK to direct transcription of genes necessary for spore formation); Bacillus subtilis [Zhou 2009]
- physiological function (the enzyme cleaves pro-sigmaK during Bacillus subtilis sporulation between Ser20 and Tyr21); Bacillus subtilis [Zhou 2013]
- physiological function (the enzyme regulates Bacillus subtilis endospore formation by cleaving pro-sigmaK and releasing the active sigma factor from a membrane); Bacillus subtilis [Zhang 2013]

Localisation:
- cell septum (early engulfment processes, discrete foci at the septum and very faint signal in the mother cell cytoplasmic membrane); Bacillus subtilis [Jiang 2005]
- forespore; Bacillus subtilis [Kroos 2013]
- membrane; Bacillus subtilis [Zhou 2005, Zhou 2009, Zhang 2013]
- membrane (after fusion of mother cell and forespore the enzyme density in the mother cell remains constant while the concentration in the forespore increased about sevenfold); Bacillus subtilis [Jiang 2005]
- membrane (intramembrane protease); Bacillus subtilis [Zhou 2013]
- membrane (localized to the outermost membrane surrounding the forespore during sporulation); Bacillus subtilis [Kroos 2013]

Variants:
- construction of SpoIVFB protein with an extra transmembrane segment attached to the N-terminus for increased expression rate and facilitated purification, overview. Deletion of 10 residues from the C-terminal end of SpoIVFB nearly eliminates cleavage of coexpressed pro-sigmaK in recombinant Escherichia coli; Bacillus subtilis [Zhou 2009]
- E44C (inactive); Bacillus subtilis [Zhang 2013]
- E44Q (site-directed mutagenesis of SpoIVFB protein with an extra transmembrane segment , the mutant is inactive with substrate mutant pro-sigmaK S20G in contrast to the wild-type enzyme); Bacillus subtilis [Zhou 2009]
- E44Q/E282C (inactive); Bacillus subtilis [Zhang 2013]

Cloning:
- expressed as GFP fusion protein; Bacillus subtilis [Jiang 2005]
- expressed in Escherichia coli BL21(DE3) cells; Bacillus subtilis [Zhou 2013, Zhang 2013]
- expression of functional SpoIVFB protein with an extra transmembrane segment attached to the N-terminus in Escherichia coli, the modification results in 100fold increased expression rate and facilitated purification; Bacillus subtilis [Zhou 2009]

Enzyme: EC 3.4.24.B23: stage IV sporulation protein FB.
Class: Hydrolases > Acting on peptide bonds (peptidases) > Metalloendopeptidases
Synonyms: More, pro-sigmaK protease, SPOIVFB, SpoIVFB protein
Protein:
- Bacillus subtilis, Bacillus subtilis PV79 [Jiang 2005, Zhou 2005, Zhou 2009, Kroos 2013, Zhou 2013, Zhang 2013]
Names used:
- pro-sigmaK protease; Bacillus subtilis [Jiang 2005]
- SPOIVFB; Bacillus subtilis [Jiang 2005, Kroos 2013, Zhou 2013, Zhang 2013]
- SPOIVFB (member of the site-2 protease family of the intramembrane-cleaving proteases); Bacillus subtilis [Zhou 2005]
- SpoIVFB protein; Bacillus subtilis [Zhou 2009]

References:
[Jiang 2005] Jiang, X.; Rubio, A.; Chiba, S.; Pogliano, K. Engulfment-regulated proteolysis of SpoIIQ: evidence that dual checkpoints control sigma activity (2005), Mol. Microbiol., 58, 102-115.
[Zhou 2005] Zhou, R.; Kroos, L. Serine proteases from two cell types target different components of a complex that governs regulated intramembrane proteolysis of pro-sigmaK during Bacillus subtilis development (2005), Mol. Microbiol., 58, 835-846.
[Zhou 2009] Zhou, R.; Cusumano, C.; Sui, D.; Garavito, R.M.; Kroos, L. Intramembrane proteolytic cleavage of a membrane-tethered transcription factor by a metalloprotease depends on ATP (2009), Proc. Natl. Acad. Sci. USA, 106, 16174-16179.
[Kroos 2013] Kroos, L.; Akiyama, Y. Biochemical and structural insights into intramembrane metalloprotease mechanisms (2013), Biochim. Biophys. Acta, 1828, 2873-2885.
[Zhou 2013] Zhou, R.; Chen, K.; Xiang, X.; Gu, L.; Kroos, L. Features of pro-sigmaK important for cleavage by SpoIVFB, an intramembrane metalloprotease (2013), J. Bacteriol., 195, 2793-2806.
[Zhang 2013] Zhang, Y.; Luethy, P.M.; Zhou, R.; Kroos, L. Residues in conserved loops of intramembrane metalloprotease SpoIVFB interact with residues near the cleavage site in pro-sigmaK (2013), J. Bacteriol., 195, 4936-4946.